# 24-hydroxycholesterol 7-alpha-hydroxylase (gene CYP39A1, UniProt Q9NYL5, HMDBP05845, locus 6p21.1-p11.2); also called Cytochrome P450 39A1, Oxysterol 7-alpha-hydroxylase, hCYP39A1

Organism: Homo sapiens
EC: 1.14.14.26
Location: Peripheral membrane protein; Peripheral membrane protein; Endoplasmic reticulum membrane; Microsome membrane
General function: Involved in monooxygenase activity
Specific function: Involved in the bile acid metabolism. Has a preference for 24-hydroxycholesterol, and converts it into a 7-alpha-hydroxylated product.
Domains: p450 (PF00067)

## Pathways
27-Hydroxylase Deficiency (SMP00720); Cerebrotendinous Xanthomatosis (CTX) (SMP00315); Congenital Bile Acid Synthesis Defect Type II (SMP00314); Congenital Bile Acid Synthesis Defect Type III (SMP00318); Familial Hypercholanemia (FHCA) (SMP00317); Primary bile acid biosynthesis (map00120); Primary bile acid biosynthesis (map00120); Zellweger Syndrome (SMP00316)

## Associated metabolites
Heme; NADP; NADPH; (24R)-Cholest-5-ene-3-beta,24-diol; (24R)-Cholest-5-ene-3-beta,7-alpha,24-triol; Oxygen; Water; Bile acid

## Gene Ontology
Biological process: bile acid biosynthetic process; xenobiotic metabolic process; digestion; bile acid catabolic process; cholesterol catabolic process
Cellular component: endoplasmic reticulum membrane
Function: ion binding; cation binding; metal ion binding; binding; catalytic activity; transition metal ion binding; oxidoreductase activity; electron carrier activity; iron ion binding; monooxygenase activity; heme binding
Molecular function: electron carrier activity; iron ion binding; heme binding; 24-hydroxycholesterol 7alpha-hydroxylase activity; oxysterol 7-alpha-hydroxylase activity; steroid 7-alpha-hydroxylase activity

## References
PMID 14574404, PMID 14702039, PMID 15489334, PMID 10748047